MNXR203733: reaction in the MetaNetX namespace

Reaction: L-lysyl-[protein] (MNXM1091310) + 2-methylprop-2-enoate (MNXM61590) = N(6)-methacrylyl-L-lysyl-[protein] (MNXM1563537) + H2O (WATER)
Not balanced or not checked.

The same reaction in each source database:
- Rhea 83551: N(6)-methacrylyl-L-lysyl-[protein] + H2O = 2-methylprop-2-enoate + L-lysyl-[protein]
